ZNF598 and the Ribosome-associated Quality Trigger (RQT) complex dissociate a ribosome stalled on a no-go mRNA

Organism: Homo sapiens
Source: Reactome R-HSA-9954716

Due to features such as damaged nucleotides, strong secondary structure, presence of stretches of more than four uninterrupted AAA codons in a mRNA coding region (designated no-go mRNAs) a ribosome translating an mRNA can stall and cause collisions with the ribosomes trailing it on the mRNA (reviewed in Joazeiro 2017, Eisenack and Trentini 2022, Filbeck et al. 2022, McGirr et al. 2025). In cases in which the ribosome stalls internally on the mRNA and a 3' region of the mRNA protrudes from the ribosome, ZNF598, a ubiquitin E3 ligase that is the homolog of yeast HEL2, binds the ribosome (Garzia et al. 2017, Juszkiewicz and Hegde 2017, Sundaramoorthy et al. 2017) and ubiquitinates the 40S subunit ribosomal proteins eS10 (RPS10) at residues K138 and K139 and uS10 (RPS20) at residues K4 and K8 to initiate splitting of the 40S and 60S ribosomal subunits (Juszkiewicz and Hegde 2017, Sundaramoorthy et al. 2017, Garzia et al. 2017, Juszkiewicz et al. 2018, Narita et al. 2022, Miścicka et al. 2024, also inferred from yeast homologs in Matsuo et al. 2017, Sitron et al. 2017, Ikeuchi et al. 2019, reviewed in Ford et al. 2024). ZAKα also interacts with the collided ribosome at the 18S helix through its c-terminal domain, which triggers ZAKα autophosphorylation and phosphorylation of p38/JNK in a MAPK cascade known as the ribotoxic stress response (Wu et al. 2020, Vind et al. 2020, Stoneley et al. 2022).
The ASCC2 subunit (Narita et al. 2022) of the ribosome quality control trigger complex (RQT complex, ASCC2:ASCC3:TRIP4) binds K63-linked polyubiquitin conjugated to the 40S protein uS10 (Hashimoto et al. 2020, Juszkiewicz et al. 2020, Narita et al. 2022, and inferred from yeast homologs in Matsuo et al. 2023). The ASCC3 subunit of the RQT complex splits stalled 80S ribosomes with K63-polyubiquitinated uS10 into 60S and 40S subunits (Hashimoto et al. 2020, Juszkiewicz et al. 2020, Narita et al. 2022, Miścicka et al. 2024) apparently by exerting a pulling force on the mRNA (inferred from the yeast homolog Slh1 in Best et al. 2023). The peptidyl-tRNA remains bound in the 60S subunit, with the tRNA positioned in the P site. The problematic mRNA dissociates after splitting and is thought to be degraded at this time. In the case of collided yeast ribosomes, the mRNA is first endonucleolytically cleaved and the cleavage products are exonucleolytically degraded by XRN1 and the exosome (Ikeuchi et al. 2019).
References, PMID: 28065601, 28715909, 28223409, 33338396, 36627279, 28757607, 28685749, 32579943, 39661518, 36801861, 30293783, 38366554, 35180429, 30609991, 32099016, 38949989, 32289254, 36302773, 32610081, 36660423, 28132843

Part of: Ribosome-associated quality control

Steps in order:

Reaction 1: ZNF598 and Ub:UBE2D1,2,3 bind stalled 80S ribosome
Reaction: ZNF598 + Ub:UBE2D1,2,3 + 80S Ribosome:no-go mRNA:peptidyl-tRNA with elongating peptide -> ZNF598:Ub:UBE2D1,2,3:80S Ribosome:mRNA:peptidyl-tRNA with nascent peptide
Location: cytosol
Due to features such as damaged nucleotides, strong secondary structure, presence of stretches of more than four uninterrupted AAA codons in a mRNA coding region (designated no-go mRNAs) a ribosome translating an mRNA can stall and cause collisions with the ribosomes trailing it on the mRNA (reviewed in Joazeiro 2017, Filbeck et al. 2022). In cases in which the ribosome stalls internally on the mRNA and a 3' region of the mRNA protrudes from the ribosome, ZNF598, a ubiquitin E3 ligase that is homologous to HEL2 in yeast, interacts with the ribosome. ZNF598 copurifies with ribosomes (Garzia et al. 2017, Juszkiewicz and Hegde 2017, Sundaramoorthy et al. 2017) and predominantly binds stalled di-ribosomes rather than single ribosomes (Juszkiewicz et al. 2018). The yeast homolog of ZNF598, HEL2, shows similar activity (Matsuo et al. 2017, Sitron et al. 2017).
Where:
  Ub:UBE2D1,2,3 = complex of Ub-C85-UBE2D1,2,3, ubiquitin
  Ub-C85-UBE2D1,2,3 = any of Ub-C85-UBE2D1, Ub-C85-UBE2D2, Ub-C85-UBE2D3
  Ub-C85-UBE2D1: with S-(glycyl)-L-cysteine (Cys-Gly) at 85
  Ub-C85-UBE2D2: with S-(glycyl)-L-cysteine (Cys-Gly) at 85
  Ub-C85-UBE2D3: with S-(glycyl)-L-cysteine (Cys-Gly) at 85
  ubiquitin = any of RPS27A(1-76), UBA52(1-76), UBB(1-76), UBB(77-152), UBB(153-228), UBC(1-76), UBC(77-152), UBC(153-228), UBC(229-304), UBC(305-380), UBC(381-456), UBC(457-532), UBC(533-608), UBC(609-684)
  80S Ribosome:no-go mRNA:peptidyl-tRNA with elongating peptide = complex of peptidyl-tRNA with elongated peptide, 80S ribosome, no-go mRNA
  80S ribosome = complex of 60S ribosomal complex, 40S ribosomal complex
  60S ribosomal complex = complex of RPL29, RPL10A, RPL38, RPL27, RPL23, 5S rRNA (V00589), RPL37, RPL8, RPL34, RPL7, 28S rRNA (M11167), 5.8S rRNA (J01866), RPL3,RPL3L, RPL12, RPL18A, RPL17, RPL14, RPL19, RPL31, RPL24, RPL10,RPL10L, RPL35A, RPL11, RPL9, RPL21, RPL7A, RPL36, RPL6, RPL27A(2-148), RPL32, RPLP1, RPL26,RPL26L1, RPL13A, RPL36A,RPL36AL, RPL23A, RPL5, RPL28, RPL40 (UBA52), RPL18, RPL35, RPL15, RPL37A, RPL4, RPL22,RPL22L1, RPL13, RPL30, RPL41, RPLP0, RPLP2, RPL39,RPL39L
  RPL3,RPL3L = any of RPL3, RPL3L
  RPL10,RPL10L = any of RPL10, RPL10L
  RPL26,RPL26L1 = any of RPL26, RPL26L1
  RPL36A,RPL36AL = any of RPL36A, RPL36AL
  RPL22,RPL22L1 = any of RPL22, RPL22L1
  RPL39,RPL39L = any of RPL39, RPL39L
  40S ribosomal complex = complex of RPS13, RPS14, RPS7, RPS3, RPS20, RPS29, RPS18, RPS26, RPS19, RPS8, RPS12, RPS27A(77-156), RPS15A, RPS21, RPS28, FAU, RPS24, RPS6, RPS25, RPS4X,RPS4Y1,RPS4Y2, RPS9, RPS23, RPS5, RPS17, RPS16, RPS3A, RPS27,RPS27L, 18S rRNA (X03205), RPS15, RPSA, RPS11, RPS10, RPS2(1-293)
  RPS4X,RPS4Y1,RPS4Y2 = any of RPS4X, RPS4Y1, RPS4Y2
  RPS27,RPS27L = any of RPS27, RPS27L
  ZNF598:Ub:UBE2D1,2,3:80S Ribosome:mRNA:peptidyl-tRNA with nascent peptide = complex of ZNF598, Ub:UBE2D1,2,3, 80S Ribosome:no-go mRNA:peptidyl-tRNA with elongating peptide
References, PMID: 28065601, 35452614, 28715909, 28223409, 28757607, 28685749, 30293783, 28132843
Leads to: step 2

Reaction 2: ZNF598 K63 polyubiquitinates RPS10 (eS10) and RPS20 (uS10) of the 40S ribosomal subunit
Reaction: ZNF598:Ub:UBE2D1,2,3:80S Ribosome:mRNA:peptidyl-tRNA with nascent peptide + 8 Ub:UBE2D1,2,3 -> K63polyUb-80S Ribosome:no-go mRNA:peptidyl-tRNA with elongating peptide + 9 UBE2D1,2,3
Location: cytosol
Catalyst: ZNF598:Ub:UBE2D1,2,3:80S Ribosome:mRNA:peptidyl-tRNA with nascent peptide, ubiquitin-protein transferase activity (active unit: ZNF598) (EC 6.3.2.19)
ZNF598, a ubiquitin E3 ligase, transfers ubiquitin from UBE2D1, UBE2D2, or UBE2D3 to lysine-138 and lysine-139 of 40S ribosomal subunit RPS10 (eS10) and lysine-8 of 40S ribosomal subunit RPS20 (uS10) (Juszkiewicz and Hegde 2017, Sundaramoorthy et al. 2017, Garzia et al. 2017, Juszkiewicz et al. 2018, Narita et al. 2022, Miścicka et al. 2024, also inferred from yeast homologs in Matsuo et al. 2017, Ikeuchi et al. 2019). Ubiquitination of collided ribosomes appears to be more efficient than ubiquitination of single ribosomes, however, collision is not required for ubiquitination (Miścicka et al. 2024). ZNF598 produces linkages between lysine-63 (K63) and terminal carboxyl residues of ubiquitin monomers (Narita et al. 2022, Miścicka et al. 2024). The K63-linked polyubiquitin serves as a scaffold for binding other proteins, in this case the ASCC2 subunit of the RQT complex (ASCC2:ASCC3:TRIP4).
Where:
  K63polyUb-80S Ribosome:no-go mRNA:peptidyl-tRNA with elongating peptide = complex of peptidyl-tRNA with elongated peptide, 80S monosome, no-go mRNA
  80S monosome = complex of 60S ribosomal complex, K63polyUb-40S ribosomal subunit
  K63polyUb-40S ribosomal subunit = complex of RPS13, RPS14, RPS7, RPS3, RPS29, RPS18, RPS26, K63polyUb-K138,K139-RPS10, RPS19, RPS8, K63polyUb-K8-RPS20, RPS12, RPS27A(77-156), RPS15A, RPS21, RPS28, FAU, RPS24, RPS6, RPS25, RPS4X,RPS4Y1,RPS4Y2, RPS9, RPS23, RPS5, RPS17, RPS16, RPS3A, RPS27,RPS27L, 18S rRNA (X03205), RPS15, RPSA, RPS11, RPS2(1-293)
  K63polyUb-K138,K139-RPS10: with ubiquitinylated lysine at 138, ubiquitinylated lysine at 139
  K63polyUb-K8-RPS20: with ubiquitinylated lysine at 8
  UBE2D1,2,3 = any of UBE2D1, UBE2D2, UBE2D3
References, PMID: 38366554, 28065601, 30609991, 28757607, 36302773, 28685749, 30293783, 28132843
Leads to: step 3

Reaction 3: RQT complex binds K63polyUb-80S ribosome:no-go mRNA:peptidyl-tRNA with nascent peptide
Reaction: RQT complex + K63polyUb-80S Ribosome:no-go mRNA:peptidyl-tRNA with elongating peptide -> RQT complex:K63polyUb-80S Ribosome:no-go mRNA:peptidyl tRNA with nascent peptide
Location: cytosol
The ASCC2 subunit (Narita et al. 2022) of the Activating Signal Co-integrator 1 complex (ASCC or ASC-1 complex, ASCC2:ASCC3:TRIP4, homolog of the ribosome quality control trigger complex RQT complex in yeast) binds K63-linked polyubiquitin conjugated to the RPS20 subunit of the 40S ribosomal subunit (Hashimoto et al. 2020, Juszkiewicz et al. 2020, Narita et al. 2022, and inferred from yeast homologs in Matsuo et al. 2023). RPS10 ubiquitination is required for activity of the ASC-1 complex (Juszkiewicz and Hegde 2017, Matsuo et al. 2020). In yeast, RQT4 (homolog of TRIP4) also binds K63-linked polyubiquitin (Matsuo et al. 2023).
Where:
  RQT complex = complex of TRIP4, ASCC3, ASCC2
  RQT complex:K63polyUb-80S Ribosome:no-go mRNA:peptidyl tRNA with nascent peptide = complex of RQT complex, K63polyUb-80S Ribosome:no-go mRNA:peptidyl-tRNA with elongating peptide
References, PMID: 32203490, 28065601, 32099016, 36627279, 36302773, 32579943
Leads to: step 4

Reaction 4: RQT complex:K63polyUb-80S ribosome dissociates yielding K63polyUb-40S subunit and 60S subunit:peptidyl-tRNA with nascent peptide
Reaction: RQT complex:K63polyUb-80S Ribosome:no-go mRNA:peptidyl tRNA with nascent peptide + ATP -> 60S ribosomal subunit:peptidyl-tRNA with nascent peptide + RQT complex + ADP + K63polyUb-40S ribosomal subunit + Pi + no-go mRNA + H+
Location: cytosol
Catalyst: RQT complex:K63polyUb-80S Ribosome:no-go mRNA:peptidyl tRNA with nascent peptide, ATP hydrolysis activity (active unit: ASCC3) (EC 3.6.1.3)
The ribosome quality control trigger (RQT) complex (ASCC2:TRIP4:ASCC3, homologous to the CUE3:RAT4:SLH1 complex from yeast, Sitron et al. 2017, Matsuo et al. 2017), splits stalled 80S K63-polyubiquitinated ribosomes into 60S subunits and K63-polyubiquitinated 40S subunits (Hashimoto et al. 2020, Juszkiewicz et al. 2020, Narita et al. 2022, Miścicka et al. 2024). The cryo-EM structure of the CUE3:RAT4:SLH1 complex in yeast indicates that the SLH1 subunit (homologus to ASCC3) may apply an ATP-powered pulling force on the mRNA to dissociate the 80S ribosome into 40S and 60S subunits (inferred from yeast homologs in Best et al. 2023). The peptidyl-tRNA containing the nascent peptide remains at the P site of the 60S subunit. The mRNA dissociates from the ribosomal subunits and is thought to be degraded at this time. In the case of collided yeast ribosomes, the mRNA is first endonucleolytically cleaved by Cue2 (mammalian homolog N4BP2) and the cleavage products are exonucleolytically degraded by XRN1 and the exosome (Ikeuchi et al. 2019).
Where:
  60S ribosomal subunit:peptidyl-tRNA with nascent peptide = complex of peptidyl-tRNA with elongated peptide, 60S ribosomal complex
References, PMID: 38366554, 30609991, 28223409, 32099016, 28757607, 36302773, 32579943, 36801861
Leads on, in another pathway, to: NEMF binds 60S ribosomal subunit:peptidyl-tRNA with nascent peptide (in Ribosome Quality Control (RQC) complex extracts and degrades nascent peptide); LTN1 and TCF25 bind NEMF:60S ribosomal subunit:peptidyl-tRNA with nascent peptide-Ala (in Ribosome Quality Control (RQC) complex extracts and degrades nascent peptide)

Members (101): ASCC2, ASCC3, FAU, J01866, M11167, RPL10, RPL10A, RPL10L, RPL11, RPL12, RPL13, RPL13A, RPL14, RPL15, RPL17, RPL18, RPL18A, RPL19, RPL21, RPL22, RPL22L1, RPL23, RPL23A, RPL24, RPL26, RPL26L1, RPL27, RPL27A, RPL28, RPL29, RPL3, RPL30, RPL31, RPL32, RPL34, RPL35, RPL35A, RPL36, RPL36A, RPL36AL, RPL37, RPL37A, RPL38, RPL39, RPL39L, RPL3L, RPL4, RPL41, RPL5, RPL6, RPL7, RPL7A, RPL8, RPL9, RPLP0, RPLP1, RPLP2, RPS10, RPS11, RPS12, RPS13, RPS14, RPS15, RPS15A, RPS16, RPS17, RPS18, RPS19, RPS2, RPS20, RPS21, RPS23, RPS24, RPS25, RPS26, RPS27, RPS27A, RPS27L, RPS28, RPS29, RPS3, RPS3A, RPS4X, RPS4Y1, RPS4Y2, RPS5, RPS6, RPS7, RPS8, RPS9, RPSA, TRIP4, UBA52, UBB, UBC, UBE2D1, UBE2D2, UBE2D3, V00589, X03205, ZNF598